Reaction: a protein with sequence SGFRK-NH2 (MNXM21350) + a protein with-sequence TSAVLQ (MNXM21353) = a protein with sequence TSAVLQSGFRK-NH2 (MNXM21354) + H2O (WATER)
Not balanced or not checked.
Compounds:
- a protein with sequence SGFRK-NH2 (MNXM21350; metacycM:Protein-with-sequence-SGFRK-NH2)
- a protein with-sequence TSAVLQ (MNXM21353; metacycM:Protein-with-sequence-TSAVLQ)
- a protein with sequence TSAVLQSGFRK-NH2 (MNXM21354; metacycM:Protein-with-sequence-TSAVLQSGFRK-NH2)
- H2O (WATER; mnx:WATER), H2O, charge 0, SMILES [H]O[H]

The same reaction in each source database:
- MetaCyc: H2O + a protein with sequence TSAVLQSGFRK-NH2 => a protein with-sequence TSAVLQ + a protein with sequence SGFRK-NH2
- ModelSEED: H2O + Protein-with-sequence-TSAVLQSGFRK-NH2 = Protein-with-sequence-SGFRK-NH2 + Protein-with-sequence-TSAVLQ

Names: SARS coronavirus main proteinase
EC numbers: 3.4.22.69 (SARS coronavirus main proteinase)
Source identifiers: MetaCyc RXN-11138, ModelSEED rxn47098
MetaNetX MNXR116730
